Glycosylphosphatidylinositol-anchor biosynthesis: steps and enzymes across species

Class: Glycolipid biosynthesis. Curated in 43 organisms.

Members:
- GPI-anchored wall transfer protein 1 (EC 2.3.-.-), 17 proteins
- GPI mannosyltransferase 2 (EC 2.4.1.-), 16 proteins
- GPI ethanolamine phosphate transferase 1 (EC 2.-.-.-), 16 proteins
- GPI mannosyltransferase 3 (EC 2.4.1.-), 15 proteins
- GPI mannosyltransferase 1 (EC 2.4.1.-), 15 proteins
- GPI mannosyltransferase 4 (EC 2.4.1.-), 13 proteins
- Glycosylphosphatidylinositol anchor biosynthesis protein 11, 11 proteins
- GPI ethanolamine phosphate transferase 2 (EC 2.-.-.-), 10 proteins
- GPI alpha-1,4-mannosyltransferase I, catalytic subunit (EC 2.4.1.-), 9 proteins: a 2-acyl-6-alpha-D-glucosaminyl-1-(1-radyl,2-acyl-sn-glycero-3-phospho)-1D-myo-inositol + a di-trans,poly-cis-dolichyl beta-D-mannosyl phosphate = a 2-acyl-6-(alpha-D-mannosyl-(1->4)-alpha-D-glucosaminyl)-1-(1-radyl,2-acyl-sn-glycero-3-phospho)-1D-myo-inositol + a di-trans,poly-cis-dolichyl phosphate + H(+)
- Protein PBN1, 8 proteins
- N-acetylglucosaminyl-phosphatidylinositol de-N-acetylase (EC 3.5.1.89), 6 proteins: a 6-(N-acetyl-alpha-D-glucosaminyl)-1-(1,2-diacyl-sn-glycero-3-phospho)-1D-myo-inositol + H2O = a 6-(alpha-D-glucosaminyl)-1-(1,2-diacyl-sn-glycero-3-phospho)-1D-myo-inositol + acetate
- Protein pbn1, 5 proteins
- GPI alpha-1,2-mannosyltransferase 3 (EC 2.4.1.-), 5 proteins: a 2-acyl-6-[alpha-D-mannosyl-(1->6)-2-phosphoethanolamine-alpha-D-mannosyl-(1->4)-alpha-D-glucosaminyl]-1-(1-radyl,2-acyl-sn-glycero-3-phospho)-1D-myo-inositol + a di-trans,poly-cis-dolichyl beta-D-mannosyl phosphate = a 2-acyl-6-[alpha-D-mannosyl-(1->2)-alpha-D-mannosyl-(1->6)-2-phosphoethanolamine-alpha-D-mannosyl-(1->4)-alpha-D-glucosaminyl]-1-(1-radyl,2-acyl-sn-glycero-3-phospho)-1D-myo-inositol + a di-trans,poly-cis-dolichyl phosphate + H(+); a 2-acyl-6-[alpha-D-mannosyl-(1->6)-alpha-D-mannosyl-(1->4)-alpha-D-glucosaminyl]-1-(1-radyl,2-acyl-sn-glycero-3-phospho)-1D-myo-inositol + a di-trans,poly-cis-dolichyl beta-D-mannosyl phosphate = a 2-acyl-6-(alpha-D-mannosyl-(1->2)-alpha-D-mannosyl-(1->6)-alpha-D-mannosyl-(1->4)-alpha-D-glucosaminyl)-1-(1-radyl,2-acyl-sn-glycero-3-phospho)-1D-myo-inositol + a di-trans,poly-cis-dolichyl phosphate + H(+)
- GPI-anchor transamidase (EC 2.6.1.-), 5 proteins: a 2-acyl-6-[6-phosphoethanolamine-alpha-D-mannosyl-(1->2)-6-phosphoethanolamine-alpha-D-mannosyl-(1->6)-2-phosphoethanolamine-alpha-D-mannosyl-(1->4)-alpha-D-glucosaminyl]-1-(1-radyl,2-acyl-sn-glycero-3-phospho)-1D-myo-inositol + [protein]-C-terminal L-amino acid = [protein]-C-terminal carboxyl phosphoethanolamide-GPI(H8) + H2O; a 2-acyl-6-[6-phosphoethanolamine-alpha-D-mannosyl-(1->2)-alpha-D-mannosyl-(1->6)-2-phosphoethanolamine-alpha-D-mannosyl-(1->4)-alpha-D-glucosaminyl]-1-(1-radyl,2-acyl-sn-glycero-3-phospho)-1D-myo-inositol + [protein]-C-terminal L-amino acid = [protein]-C-terminal carboxyl phosphoethanolamide-GPI(H7) + H2O
- Phosphatidylinositol N-acetylglucosaminyltransferase GPI3 subunit (EC 2.4.1.198), 4 proteins: a 1,2-diacyl-sn-glycero-3-phospho-(1D-myo-inositol) + UDP-N-acetyl-alpha-D-glucosamine = a 6-(N-acetyl-alpha-D-glucosaminyl)-1-(1,2-diacyl-sn-glycero-3-phospho)-1D-myo-inositol + UDP + H(+)
- Phosphatidylinositol N-acetylglucosaminyltransferase subunit C, 4 proteins
- GPI-anchor transamidase component PIGS, 4 proteins
- GPI-anchor transamidase component PIGU, 4 proteins
- GPI alpha-1,6-mannosyltransferase 2 (EC 2.4.1.-), 4 proteins: a 2-acyl-6-(alpha-D-mannosyl-(1->4)-alpha-D-glucosaminyl)-1-(1-radyl,2-acyl-sn-glycero-3-phospho)-1D-myo-inositol + a di-trans,poly-cis-dolichyl beta-D-mannosyl phosphate = a 2-acyl-6-[alpha-D-mannosyl-(1->6)-alpha-D-mannosyl-(1->4)-alpha-D-glucosaminyl]-1-(1-radyl,2-acyl-sn-glycero-3-phospho)-1D-myo-inositol + a di-trans,poly-cis-dolichyl phosphate + H(+); a 2-acyl-6-[2-phosphoethanolamine-alpha-D-mannosyl-(1->4)-alpha-D-glucosaminyl]-1-(1-radyl,2-acyl-sn-glycero-3-phospho)-1D-myo-inositol + a di-trans,poly-cis-dolichyl beta-D-mannosyl phosphate = a 2-acyl-6-[alpha-D-mannosyl-(1->6)-2-phosphoethanolamine-alpha-D-mannosyl-(1->4)-alpha-D-glucosaminyl]-1-(1-radyl,2-acyl-sn-glycero-3-phospho)-1D-myo-inositol + a di-trans,poly-cis-dolichyl phosphate + H(+)
- Glucosaminyl-phosphatidylinositol-acyltransferase PIGW (EC 2.3.-.-), 4 proteins: a 6-(alpha-D-glucosaminyl)-1-(1,2-diacyl-sn-glycero-3-phospho)-1D-myo-inositol + a fatty acyl-CoA = a 2-acyl-6-alpha-D-glucosaminyl-1-(1,2-diacyl-sn-glycero-3-phospho)-1D-myo-inositol + CoA; a 6-(alpha-D-glucosaminyl)-1-(1,2-diacyl-sn-glycero-3-phospho)-1D-myo-inositol + hexadecanoyl-CoA = a 2-hexadecanoyl-6-alpha-D-glucosaminy-1-(1,2-diacyl-sn-glycero-3-phospho)-1D-myo-inositol + CoA
- Phosphatidylinositol N-acetylglucosaminyltransferase subunit Y, 4 proteins
- GPI ethanolamine phosphate transferase 3 (EC 2.-.-.-), 3 proteins
- Phosphatidylinositol N-acetylglucosaminyltransferase subunit A (EC 2.4.1.198), 3 proteins: a 1,2-diacyl-sn-glycero-3-phospho-(1D-myo-inositol) + UDP-N-acetyl-alpha-D-glucosamine = a 6-(N-acetyl-alpha-D-glucosaminyl)-1-(1,2-diacyl-sn-glycero-3-phospho)-1D-myo-inositol + UDP + H(+)
- Phosphatidylinositol N-acetylglucosaminyltransferase subunit H, 3 proteins
- Phosphatidylinositol N-acetylglucosaminyltransferase subunit P, 3 proteins
- GPI alpha-1,4-mannosyltransferase I, stabilizing subunit, 3 proteins
- Phosphatidylinositol N-acetylglucosaminyltransferase ERI1 subunit, 2 proteins
- Phosphatidylinositol N-acetylglucosaminyltransferase subunit GPI19 (EC 2.4.1.198), 2 proteins: a 1,2-diacyl-sn-glycero-3-phospho-(1D-myo-inositol) + UDP-N-acetyl-alpha-D-glucosamine = a 6-(N-acetyl-alpha-D-glucosaminyl)-1-(1,2-diacyl-sn-glycero-3-phospho)-1D-myo-inositol + UDP + H(+)
- Phosphatidylinositol N-acetylglucosaminyltransferase GPI2 subunit (EC 2.4.1.198), 2 proteins: a 1,2-diacyl-sn-glycero-3-phospho-(1D-myo-inositol) + UDP-N-acetyl-alpha-D-glucosamine = a 6-(N-acetyl-alpha-D-glucosaminyl)-1-(1,2-diacyl-sn-glycero-3-phospho)-1D-myo-inositol + UDP + H(+)
- GPI-anchor transamidase (EC 3.-.-.-), 2 proteins
- Probable N-acetylglucosaminyl-phosphatidylinositol de-N-acetylase (EC 3.5.1.89), 2 proteins: a 6-(N-acetyl-alpha-D-glucosaminyl)-1-(1,2-diacyl-sn-glycero-3-phospho)-1D-myo-inositol + H2O = a 6-(alpha-D-glucosaminyl)-1-(1,2-diacyl-sn-glycero-3-phospho)-1D-myo-inositol + acetate
- GPI-anchor transamidase component GPAA1, 2 proteins
- GPI ethanolamine phosphate transferase, stabilizing subunit, 2 proteins
- GPI ethanolamine phosphate transferase 3, catalytic subunit (EC 2.-.-.-), 2 proteins: a 2-acyl-6-[alpha-D-mannosyl-(1->2)-alpha-D-mannosyl-(1->6)-2-phosphoethanolamine-alpha-D-mannosyl-(1->4)-alpha-D-glucosaminyl]-1-(1-radyl,2-acyl-sn-glycero-3-phospho)-1D-myo-inositol + a 1,2-diacyl-sn-glycero-3-phosphoethanolamine = a 2-acyl-6-[6-phosphoethanolamine-alpha-D-mannosyl-(1->2)-alpha-D-mannosyl-(1->6)-2-phosphoethanolamine-alpha-D-mannosyl-(1->4)-alpha-D-glucosaminyl]-1-(1-radyl,2-acyl-sn-glycero-3-phospho)-1D-myo-inositol + a 1,2-diacyl-sn-glycerol
- Phosphatidylinositol N-acetylglucosaminyltransferase subunit Q, 2 proteins
- GPI-anchor transamidase component PIGT, 2 proteins
- GPI alpha-1,2-mannosyltransferase 4 (EC 2.4.1.-), 2 proteins: a 2-acyl-6-[alpha-D-mannosyl-(1->2)-alpha-D-mannosyl-(1->6)-2-phosphoethanolamine-alpha-D-mannosyl-(1->4)-alpha-D-glucosaminyl]-1-(1-radyl,2-acyl-sn-glycero-3-phospho)-1D-myo-inositol + a di-trans,poly-cis-dolichyl beta-D-mannosyl phosphate = a 2-acyl-6-[alpha-D-mannosyl-(1->2)-alpha-D-mannosyl-(1->2)-alpha-D-mannosyl-(1->6)-2-phosphoethanolamine-alpha-D-mannosyl-(1->4)-alpha-D-glucosaminyl]-1-(1-radyl,2-acyl-sn-glycero-3-phospho)-1D-myo-inositol + a di-trans,poly-cis-dolichyl phosphate + H(+)
- Putative GPI-anchor transamidase (EC 3.-.-.-), 2 proteins
- GPI transamidase component GAA1, 1 protein
- GPI transamidase component GAB1, 1 protein
- Phosphatidylinositol N-acetylglucosaminyltransferase subunit GPI1 (EC 2.4.1.198), 1 protein: a 1,2-diacyl-sn-glycero-3-phospho-(1D-myo-inositol) + UDP-N-acetyl-alpha-D-glucosamine = a 6-(N-acetyl-alpha-D-glucosaminyl)-1-(1,2-diacyl-sn-glycero-3-phospho)-1D-myo-inositol + UDP + H(+)
- Phosphatidylinositol N-acetylglucosaminyltransferase subunit GPI15 (EC 2.4.1.198), 1 protein: a 1,2-diacyl-sn-glycero-3-phospho-(1D-myo-inositol) + UDP-N-acetyl-alpha-D-glucosamine = a 6-(N-acetyl-alpha-D-glucosaminyl)-1-(1,2-diacyl-sn-glycero-3-phospho)-1D-myo-inositol + UDP + H(+)
- GPI transamidase component GPI16, 1 protein
- GPI transamidase component GPI17, 1 protein
- GPI mannosyltransferase 2 subunit PGA1, 1 protein
- Dolichol-phosphate mannosyltransferase (EC 2.4.1.83), 1 protein: a di-trans,poly-cis-dolichyl phosphate + GDP-alpha-D-mannose = a di-trans,poly-cis-dolichyl beta-D-mannosyl phosphate + GDP
- GPI mannosyltransferase 2 subunit C167.09, 1 protein
- GPI transamidase component GAB1 homolog, 1 protein
- PIGF/3-ketodihydrosphingosine reductase fusion protein (EC 1.1.1.102), 1 protein: sphinganine + NADP(+) = 3-oxosphinganine + NADPH + H(+)
- GPI transamidase component gaa1, 1 protein
- N-acetylglucosaminyl-phosphatidylinositol biosynthetic protein gpi1, 1 protein
- Phosphatidylinositol N-acetylglucosaminyltransferase subunit gpi15 (EC 2.4.1.198), 1 protein: a 1,2-diacyl-sn-glycero-3-phospho-(1D-myo-inositol) + UDP-N-acetyl-alpha-D-glucosamine = a 6-(N-acetyl-alpha-D-glucosaminyl)-1-(1,2-diacyl-sn-glycero-3-phospho)-1D-myo-inositol + UDP + H(+)
- GPI transamidase component PIG-T homolog, 1 protein
- GPI transamidase component PIG-S homolog, 1 protein
- Phosphatidylinositol N-acetylglucosaminyltransferase gpi3 subunit (EC 2.4.1.198), 1 protein: a 1,2-diacyl-sn-glycero-3-phospho-(1D-myo-inositol) + UDP-N-acetyl-alpha-D-glucosamine = a 6-(N-acetyl-alpha-D-glucosaminyl)-1-(1,2-diacyl-sn-glycero-3-phospho)-1D-myo-inositol + UDP + H(+)
- GPI ethanolamine phosphate transferase 2, catalytic subunit (EC 2.-.-.-), 1 protein: a 2-acyl-6-[6-phosphoethanolamine-alpha-D-mannosyl-(1->2)-alpha-D-mannosyl-(1->6)-2-phosphoethanolamine-alpha-D-mannosyl-(1->4)-alpha-D-glucosaminyl]-1-(1-radyl,2-acyl-sn-glycero-3-phospho)-1D-myo-inositol + a 1,2-diacyl-sn-glycero-3-phosphoethanolamine = a 2-acyl-6-[6-phosphoethanolamine-alpha-D-mannosyl-(1->2)-6-phosphoethanolamine-alpha-D-mannosyl-(1->6)-2-phosphoethanolamine-alpha-D-mannosyl-(1->4)-alpha-D-glucosaminyl]-1-(1-radyl,2-acyl-sn-glycero-3-phospho)-1D-myo-inositol + a 1,2-diacyl-sn-glycerol
- GPI mannosyltransferase pigv-1 (EC 2.4.1.-), 1 protein
- Galactofuranosyl glycosyltransferase (EC 2.4.1.-), 1 protein
- Phosphatidylinositol N-acetylglucosaminyltransferase subunit P (EC 2.4.1.198), 1 protein: a 1,2-diacyl-sn-glycero-3-phospho-(1D-myo-inositol) + UDP-N-acetyl-alpha-D-glucosamine = a 6-(N-acetyl-alpha-D-glucosaminyl)-1-(1,2-diacyl-sn-glycero-3-phospho)-1D-myo-inositol + UDP + H(+)
- Phosphatidylinositol N-acetylglucosaminyltransferase subunit C (EC 2.4.1.198), 1 protein: a 1,2-diacyl-sn-glycero-3-phospho-(1D-myo-inositol) + UDP-N-acetyl-alpha-D-glucosamine = a 6-(N-acetyl-alpha-D-glucosaminyl)-1-(1,2-diacyl-sn-glycero-3-phospho)-1D-myo-inositol + UDP + H(+)
- Putative phosphatidylinositol N-acetylglucosaminyltransferase subunit C (EC 2.4.1.198), 1 protein: a 1,2-diacyl-sn-glycero-3-phospho-(1D-myo-inositol) + UDP-N-acetyl-alpha-D-glucosamine = a 6-(N-acetyl-alpha-D-glucosaminyl)-1-(1,2-diacyl-sn-glycero-3-phospho)-1D-myo-inositol + UDP + H(+)
- Phosphatidylinositol-glycan biosynthesis class W protein (EC 2.3.-.-), 1 protein
